# WAARDENBURG SYNDROME, TYPE 4A
Organism: Homo sapiens
Source: DisGeNet, disease

Members (3):
- EDN3, EDNRB, SOX10